Organism: Rhodospirillum rubrum (strain ATCC 11170 / ATH 1.1.1 / DSM 467 / LMG 4362 / NCIMB 8255 / S1)

Member: Fructose-1,6-bisphosphatase class 1, gene fbp (Rru_A2403), UniProt Q2RRP2, EC 3.1.3.11
  beta-D-fructose 1,6-bisphosphate + H2O = beta-D-fructose 6-phosphate + phosphate [RHEA:11064]
  Cofactors: Mg(2+)
  Location: Cytoplasm
  Evidence for the pathway: by sequence model

Pathway: Calvin cycle (carbohydrate biosynthesis) in Rhodospirillum rubrum (strain ATCC 11170 / ATH 1.1.1 / DSM 467 / LMG 4362 / NCIMB 8255 / S1).
